A human disease entry

[Genes]
  FGF16 (fibroblast growth factor 16)

Name of this disease: Metacarpal 4-5 fusion
KEGG disease H01854
Category: Congenital malformation

Metacarpal 4-5 fusion (MF4) is a rare congenital malformation of the hands characterised by the partial or complete fusion of the fourth and fifth metacarpal bones. The anomaly manifests clinically as ulnar deviation of the fifth fingers, clinodactyly, reduced mobility, and shortening of the fifth metacarpals. MF4 can occur in either an isolated manner or with other features, as part of a syndromal diagnosis, for example, in Kallmann syndrome. In most of the reported families, isolated MF4 was inherited in an X-linked recessive manner, although pedigrees typical of autosomal dominant inheritance have been described. Several reports provide evidence that mutations in FGF16 are associated with isolated X-linked recessive MF4. Syndactyly type V (SD5) is an isolated limb malformation showing partial clinical overlap with MF4, in which metacarpal but additionally metatarsal synostosis coexists with other hand and foot abnormalities clearly distinguishing the two conditions.

[Classification]
  Human diseases in ICD-11 classification > 20 Developmental anomalies > Structural developmental anomalies primarily affecting one body system > Structural developmental anomalies of the skeleton > LB79  Syndactyly

[Cross-references]
  ICD-11: LB79.Y
  MeSH: C564100
  OMIM: 309630

[References]
  Holmes LB et al. Metacarpal 4-5 fusion with X-linked recessive inheritance. Am J Hum Genet 24:562-8 (1972) PMID:4538283
  Jamsheer A et al. Whole exome sequencing identifies FGF16 nonsense mutations as the cause of X-linked recessive metacarpal 4/5 fusion. J Med Genet 50:579-84 (2013) doi:10.1136/jmedgenet-2013-101659
  Jamsheer A et al. Further evidence for FGF16 truncating mutations as the cause of X-linked recessive fusion of metacarpals 4 / 5. Birth Defects Res A Clin Mol Teratol 100:314-8 (2014) doi:10.1002/bdra.23239
  Jones B et al. Identification of a novel familial FGF16 mutation in metacarpal 4-5 fusion. Clin Dysmorphol 23:95-7 (2014) doi:10.1097/MCD.0000000000000043
